Organism: Homo sapiens

Regulation collected from pathway and interaction resources:
1. GSK3B (Glycogen synthase kinase-3 beta) inhibits [this gene product] [PhosphoSite, REACH, SIGNOR, Sparser, iPTMnet; PMID 23993701, 24033914, 25591788, 23575666]
2. CSNK2A1 (Casein kinase II subunit alpha) activates [this gene product] [PhosphoSite, SIGNOR, iPTMnet; PMID 25680545]
3. CUL3+RBX1+SKP1 complex inhibits [this gene product] [SIGNOR; PMID 25303533]
4. KLHL9 (Kelch-like protein 9) inhibits [this gene product] [SIGNOR; PMID 25303533]
5. SMAD3+SMAD4 complex inhibits [this gene product] [SIGNOR; PMID 12524424]
6. Signalling regulators without a cited paper, each activates [this gene product]: CREB1, SP1, STAT3, TBP, TP63 [Wang]
7. Signalling regulators without a cited paper, each inhibits [this gene product]: MAX, MYC, ZBTB17 [Wang]
8. [this gene product] ([this gene product]) represses transcription of [this gene product] [ExTRI, NTNU.Curated; PMID 10801838, 10867011, 15389878, 15930175, 16322893, 17234736, 17471507, 17965828, 20426839, 24810056]
9. STAT3 (Signal transducer and activator of transcription 3) induces transcription of [this gene product] [ExTRI, NTNU.Curated, SIGNOR, TFactS; PMID 10867011, 15389878, 15486993, 15930175, 16293640, 17471507, 24011072, 25787076, 9163525, 9528783]
10. SP1 (Transcription factor Sp1) induces transcription of [this gene product] [ExTRI, TFactS; PMID 17471507, 17965828, 20506344, 9528783]
11. AR (Androgen receptor) induces transcription of [this gene product] [ExTRI, HTRIdb; PMID 24810056, 20610535]
12. JUN (Transcription factor Jun) induces transcription of [this gene product] [ExTRI, GEREDB, TFactS; PMID 17965828, 20506344]
13. NR3C1 (Glucocorticoid receptor) induces transcription of [this gene product] [SIGNOR; PMID 10649448, 1840554]
14. RUNX2 (Runt-related transcription factor 2) induces transcription of [this gene product] [ExTRI, GEREDB, NTNU.Curated; PMID 10801838, 19179305]
15. SOX9 (Transcription factor SOX-9) represses transcription of [this gene product] [ExTRI, NTNU.Curated, SIGNOR; PMID 19254573, 21862616]
16. ZBTB17 (Zinc finger and BTB domain-containing protein 17) induces transcription of [this gene product] [ExTRI, NTNU.Curated; PMID 17471507, 20426839]
17. GATA4 (Transcription factor GATA-4) represses transcription of [this gene product] [ExTRI, NTNU.Curated; PMID 18387357]
18. TBX2 (T-box transcription factor TBX2) represses transcription of [this gene product] [GOA; PMID 28910203]
19. hsa-miR-95-3p targets the mRNA of [this gene product] [miRTarBase; PMID 26165303]
20. Phosphorylation at Ser57 by CSNK2A1 [PhosphoSite, SIGNOR; PMID 25680545]
21. Phosphorylation at Ser167 by GSK3B [PhosphoSite, REACH, Sparser; PMID 23993701, 25591788]
22. Phosphorylation at Thr171 by GSK3B [PhosphoSite, REACH, Sparser; PMID 23993701]
23. Binding partners, no direction known: CEBPB [HINT, HPRD; PMID 1840554, 20102225]; CEBPE [HPRD, InnateDB; PMID 15588942]; CEBPG [HINT, HPRD; PMID 12177065, 20102225]; RB1 [HINT, HPRD, InnateDB; PMID 15674331, 20971808, 8946919]; SPI1 [DIP, HPRD, SPIKE; PMID 7594592]

Intercellular roles and location: intracellular
SIGNOR pathways: Adipogenesis

Target: CEBPD
Identifier: P49716
Protein name: CCAAT/enhancer-binding protein delta